S-adenosyl-L-methionine:L-tryptophan N-methyltransferase
KEGG reaction R00683

Equation
S-Adenosyl-L-methionine + L-Tryptophan <=> S-Adenosyl-L-homocysteine + Abrine

Compounds
S-Adenosyl-L-methionine (C00019, C15H22N6O5S)
S-Adenosyl-L-homocysteine (C00021, C14H20N6O5S)
L-Tryptophan (C00078, C11H12N2O2)
Abrine (C02983, C12H14N2O2)

Substrate-product pairs
S-Adenosyl-L-methionine / S-Adenosyl-L-homocysteine (RC00003)
L-Tryptophan / Abrine (RC00190)

Comment
enzyme not yet characterized
